(+)-O-methylkolavelool synthase
KEGG ortholog K22577
EC: 2.1.1.347

[Reactions catalysed]
* S-Adenosyl-L-methionine + (+)-Kolavelool <=> S-Adenosyl-L-homocysteine + (+)-O-Methylkolavelool (R11954)

[Functional classification]
* KEGG Orthology (KO) > Not Included in Pathway or Brite > Unclassified: metabolism > Enzymes with EC numbers
* Enzymes > 2. Transferases > 2.1  Transferring one-carbon groups > 2.1.1  Methyltransferases > 2.1.1.347  (+)-O-methylkolavelool synthase

[Cross-references]
* COG: COG2230

[References]
* Nakano C et al. Identification of a new diterpene biosynthetic gene cluster that produces O-methylkolavelool in Herpetosiphon aurantiacus. Chembiochem 16:772-81 (2015) doi:10.1002/cbic.201402652
